Ginsenoside Re (cpd05840) in ModelSEED biochemistry

formula C48H82O18, charge 0, mass 946.0; SMILES CC(C)=CCCC(C)(O[C@@H]1O[C@H](CO)[C@@H](O)[C@H](O)[C@H]1O)[C@H]1CC[C@]2(C)[C@@H]1[C@H](O)C[C@@H]1[C@@]3(C)CC[C@H](O)C(C)(C)[C@@H]3[C@@H](O[C@@H]3O[C@H](CO)[C@@H](O)[C@H](O)[C@H]3O[C@@H]3O[C@@H](C)[C@H](O)[C@@H](O)[C@H]3O)C[C@]12C; InChIKey PWAOOJDMFUQOKB-WCZZMFLVSA-N

KEGG C08944; MetaCyc CPD-15442

Consumed in:
- 2 H2O + Ginsenoside Re => D-Glucose + L-Rhamnose + Ginsenoside F1 (rxn42425, EC 3.2.1.194)
- H2O + Ginsenoside Re <=> L-Rhamnose + Sanchinoside C1 (rxn47888)